# ZNF213 (zinc finger protein 213)

Organism: Homo sapiens
Source: CollecTRI2
Regulator class: DNA-binding transcription factor
Content: signed links from curated resources and from text mining of abstracts (ExTRI2); counts in brackets are statements of an increase or a decrease

Repressed targets (2):
- CCN2 (cellular communication network factor 2): ExTRI2; PMID 33939216
- PPP3CA (protein phosphatase 3 catalytic subunit alpha): ExTRI2; PMID 33939216

Targets with no sign in the literature, given a negative sign by the database's default rules (1):
- ESR1 (estrogen receptor 1): ExTRI2; PMID 33777799
